Automatic matches of the figure's words to Homo sapiens gene names (unchecked): PTEN, PDK1, IRS1, GRB10, RHEB
Automatic matches of the figure's words to Mus musculus gene names (unchecked): Pten, Pdk1, Grb10, Rheb

Caption: Crosstalk between mTOR signaling and PI3K/Akt pathway. Growth factors bind to receptor tyrosine kinase (RTK) and activate PI3K to convert PIP2 to PIP3, which can be reversed by PTEN. PIP3 recruits Akt to the plasma membrane for phosphorylation at T308 and S473 by PDK1 and mTORC2, respectively. Activated Akt suppresses TSC complex to promote GTP loading on Rheb for mTORC1 activation. In turn, mTORC1 phosphorylates Grb10 to inhibit RTK/PI3K activity. Thus, PI3K, Akt, and mTOR form a feedback regulatory loop.
Paper: The Roles of Post-Translational Modifications on mTOR Signaling. Shasha Yin, et al. Int J Mol Sci. 2021 Feb;22(4):1784. PMC7916890, F3
Pathway figure: Crosstalk between mTOR signaling and PI3K/Akt pathway
